Organism: Homo sapiens
Source: CORUM
Cell line: human U937 histiocytic lymphoma cells; HeLa cells
Purification: coimmunoprecipitation; far western blotting
Reference: PMID 8943045

Subunits (4):
- TNFRSF1A (TNF receptor superfamily member 1A): Tumor necrosis factor receptor superfamily member 1A
- TRADD (TNFRSF1A associated via death domain): Tumor necrosis factor receptor type 1-associated DEATH domain protein
- TRAF2 (TNF receptor associated factor 2): TNF receptor-associated factor 2
- BIRC2 (baculoviral IAP repeat containing 2): Baculoviral IAP repeat-containing protein 2

Complex: BIRC2-TNFRSF1A-TRADD-TRAF2 complex
Stimulation with TNF induces the binding of TRADD to TNF-R1 and subsequent recruitment of TRAF2 and c-IAP1 to the complex.
Synonyms: TNFR1 signaling sub-complex; TNFR1-TRADD-TRAF2-cIAP1 complex
Functions: tumor necrosis factor receptor superfamily complex; tumor necrosis factor receptor activity; tumor necrosis factor-mediated signaling pathway; response to tumor necrosis factor; regulation of apoptotic process; tumor necrosis factor binding
